MNXR113092: S-adenosyl-L-methionine:tricetin 3',4',5'-O-trimethyltransferase

Reaction: 3 S-adenosyl-L-homocysteine (MNXM1102167) + 3 H(+) (MNXM1) + 3',4',5'-O-trimethyltricetin (MNXM2478) = tricetin (MNXM1343) + 3 S-adenosyl-L-methionine (MNXM1363767)
Mass and charge balanced.
Compounds:
- S-adenosyl-L-homocysteine (MNXM1102167; chebi:57856), C14H20N6O5S, charge 0, SMILES NC1=NC=NC2=C1N=CN2[C@@H]1O[C@H](CSCC[C@H]([NH3+])C(=O)[O-])[C@@H](O)[C@H]1O
- H(+) (MNXM1; mnx:PROTON), H, charge 1, SMILES [H+]
- 3',4',5'-O-trimethyltricetin (MNXM2478; chebi:60020), C18H15O7, charge -1, SMILES COC1=CC(C2=CC(=O)C3=C(C=C([O-])C=C3O)O2)=CC(OC)=C1OC
- tricetin (MNXM1343; chebi:60045), C15H9O7, charge -1, SMILES O=C1C=C(C2=CC(O)=C(O)C(O)=C2)OC2=C1C(O)=CC([O-])=C2
- S-adenosyl-L-methionine (MNXM1363767; chebi:59789), C15H23N6O5S, charge 1, SMILES C[S+](CC[C@H]([NH3+])C(=O)[O-])C[C@H]1O[C@@H](N2C=NC3=C2N=CN=C3N)[C@H](O)[C@@H]1O
EC numbers: 2.1.1.169 (tricetin 3',4',5'-O-trimethyltransferase)

The same reaction in each source database:
- KEGG R09679 (S-adenosyl-L-methionine:tricetin 3',4',5'-O-trimethyltransferase): 3 S-Adenosyl-L-methionine + Tricetin <=> 3 S-Adenosyl-L-homocysteine + 3',4',5'-O-Trimethyltricetin
- MetaCyc RXN-11585: 3 S-adenosyl-L-methionine + tricetin => 3 H+ + 3 S-adenosyl-L-homocysteine + 3',4',5'-O-trimethyltricetin
- Rhea 32351: tricetin + 3 S-adenosyl-L-methionine = 3',4',5'-O-trimethyltricetin + 3 S-adenosyl-L-homocysteine + 3 H(+)
- ModelSEED rxn16523 (S-adenosyl-L-methionine:tricetin 3',4',5'-O-trimethyltransferase; FOMT; R09679; TaCOMT1; TaOMT1; TaOMT2; tricetin 3',4',5'-O-trimethyltransferase): 3 S-Adenosyl-L-methionine + Tricetin = 3 S-Adenosyl-homocysteine + 3 H+ + 3',4',5'-O-Trimethyltricetin
